Quazolinone compounds inducing cell death through apoptosis
Quinazolinone derivatives as potential anti-tumor agents: Structural features and molecular mechanisms in inducing cell death (Review). Jianqin Li, et al. Int J Mol Med. 2025 Dec;56(6). PMC12490898, F2

Mechanism of quazolinone compounds inducing cell death through apoptosis. i) In the extrinsic pathway, the death ligand-receptor interaction triggers apoptotic signaling and forms the DISC complex, activating the Caspase-8/-3 cascade, leading to cell apoptosis (HMJ-38 induces apoptosis through the Fas/Death receptor-Caspase-8 pathway and is regulated by p53/ATM signaling). ii) In the intrinsic pathway, quinazolinones downregulate Bcl-2/Bcl-xL and upregulate Bax/Bad, thereby promoting cytochrome c release, Apaf-1 apoptosome formation and Caspase-9/Caspase-3 cascade activation (QC suppresses Bcl-2, promotes the translocation of Bax into the mitochondria, releases Cyt C and activates Caspase-9. MITC-12 upregulates the Bax/Bcl-2 ratio and increases Caspase-3 expression. The analogs synthesized by Madbouly et al (61) induce apoptosis by promoting Caspase-3 and PARP-1 cleavage (compound 5k increases Bad and Bax, reduces Bcl-2 and Bcl-xL and enhances pro-apoptotic signals). iii) In the DNA damage pathway, ATM/ATR/p53 signaling induces Puma expression to enhance mitochondrial apoptosis (one of the mechanisms of HMJ-38 is to induce the p53/ATM signaling pathway through DNA damage, thereby activating the death receptor pathway Caspase-8). iv) ER stress activates the IRE1-TRAF2-ASK1 signaling pathway, which in turn activates the JNK and p38 MAPK pathways, induces CHOP expression, promotes the upregulation of TRIB3 and DR5 and subsequently activates Caspase-3, Caspase-8 and Caspase-12, thereby inducing apoptosis (MJ-29 activates key markers of ER stress by increasing the protein levels of calpain 1 and CHOP). ER, endoplasmic reticulum; DISC, death-inducing signaling complex; DED, death effector domain; BID, BH3 interacting domain death agonist; APAF1, apoptotic peptidase activating factor 1; ING2, inhibitor of growth family member 2; Puma, P53 upregulated modulator of apoptosis; Bim, Bcl-2 interacting mediator of cell death; Bad, BCL2-associated agonist of cell death; JNK, c-Jun N-terminal kinase; IRE1, immunoglobulin-regulated enhancer 1; TRAF2, TNF receptor associated factor 2; ASK1, apoptosis signal-regulating kinase 1; CHOP, C/EBP homologous protein; TRIB3, Tribbles pseudokinase 3; DR5, death receptor 5; ATM, Ataxia-telangiectasia mutated proteins; ATR, Ataxia telangiectasia mutated and Rad3 related; caspase, cysteinyl aspartate specific proteinase

Automatic matches of the figure's words to Homo sapiens gene names (unchecked): ING2, TRAF2, BAD, BID, TRIB3, APAF1
